Pathway figure: Derivation of MR1 ligands from riboflavin synthesis
Paper: Recognition of Vitamin B Precursors and Byproducts by Mucosal Associated Invariant T Cells. Sidonia B. G. Eckle, et al. J Biol Chem. 2015 Dec 18;290(51):30204-30211. PMC4683245, F1

Caption: Derivation of MR1 ligands from riboflavin synthesis. A, schematic display of the riboflavin biosynthesis pathway. ribH, lumazine synthase; X, hypothetical phosphatase. B, chemical formation of pyrimidines and ribityllumazines from condensation of small metabolites with 5-A-RU. 3,4-DH-2-B-4-P, 3,4-dihydroxy-2-butanone-4-phosphate.
